Pathway figure: Leucine-Rich Repeat Protein Provides a SHOC2 the RAS Circuit: a Structure-Function Perspective
Paper: A Leucine-Rich Repeat Protein Provides a SHOC2 the RAS Circuit: a Structure-Function Perspective. Jason J. Kwon, et al. Mol Cell Biol. 2021 Apr;41(4):e00627-20. PMC8088128, F3
Automatic matches of the figure's words to Homo sapiens gene names (unchecked): MRAS, SHOC2, SCRIB, ERBIN, RPTOR, PIK3CA, VCP, PSMC5, HUWE1, FBXW7

Caption: SHOC2-regulated RAS effector pathways and dynamic functional interactions. Shown is a schematic pathway overview of SHOC2’s role in the MAPK/ERK pathway involving MRAS/PP1 holophosphatase complex (A), HUWE1/PSMC5/VCP (B), interactors that sequester SHOC2 from RAS (C), posttranslational modifications that result in SHOC2 degradation (D), and PIK3CA/p110α that mediates PI3K/AKT signaling (E). Direct SHOC2 interactors that result in diminished MAPK signaling are depicted in red, and those that enable MAPK signaling are in blue. Ubiquitin chains are represented in purple, and multivesicular bodies (MVB)/late endosome (LE) are indicated.
